GEMIN2
Organism: Homo sapiens
Identifier: O14893
Protein name: Gem-associated protein 2

Regulation collected from pathway and interaction resources:
1. Signalling regulators without a cited paper, each activates GEMIN2: AAAS, CLNS1A, NUP153, NUP155, NUP188, NUP205, NUP210, NUP214, NUP35, NUP42, NUP43, NUP50, NUP85, NUP88, NUP93, NUP98, POM121, PRMT5, RAE1, RANBP2, SEH1L, TPR, WDR77 [Wang]
2. E2F4 (Transcription factor E2F4) regulates transcription of GEMIN2 [HTRIdb; PMID 17531812]
3. hsa-miR-141-3p targets the mRNA of GEMIN2 [miR2Disease, miRecords; PMID 19830559]
4. Binding partners, no direction known: DDX20 [HINT, HPRD, SPIKE, Wang; PMID 10601333, 11714716, 33961781, 17145710]; GEMIN5 [HPRD, Wang; PMID 11714716]; GEMIN7 [HINT, Wang; PMID 26496610, 33961781]; IKBKG [InnateDB, Lit-BM-17; PMID 20098747]; SMN1 [BioGRID, DIP, HINT, HPRD, HuRI, IntAct, Lit-BM-17, SPIKE, Wang; PMID 26092730, 23022347, 11714716, 18984161, 19928837, 21816274, 22607171, 31799625, 35271311, 9323129, 10942426, 11092763, 21900206, 32296183, 12668731, 21300694, 23112048, 23221635, 26908624, 17145710]; SNRNP70 [HINT, HPRD; PMID 26828962, 33961781, 9447963]; SNRPD1 [HINT, HPRD, Lit-BM-17; PMID 18984161, 21816274, 31799625, 33961781, 11135666, 11389857]; SNRPD2 [HINT, HPRD, Lit-BM-17; PMID 18984161, 21816274, 31799625, 35271311, 11135666]; SNRPE [HINT, Lit-BM-17; PMID 18984161, 21816274, 31799625, 33961781]; SNRPF [HINT, HuRI, IntAct, Lit-BM-17; PMID 18984161, 21816274, 31799625, 33961781, 35271311, 32296183]; SNRPG [HINT, Lit-BM-17; PMID 18984161, 21816274, 33961781]; SRSF2 [HPRD, SPIKE; PMID 9447963, 16713569]; SRSF3 [HPRD, SPIKE; PMID 9447963, 16713569]; U2AF2 [HPRD, SPIKE; PMID 9447963, 16713569]

Intercellular roles and location: intracellular